Deoxy-UDP (cpd29988) in ModelSEED biochemistry

Formed in:
- Uracil Diphosphate + ReThio <=> H2O + Deoxy-UDP + ThioS (rxn34047, EC 1.17.4.1)
Consumed in:
- ATP + Deoxy-UDP <=> ADP + dUTP (rxn34048, EC 2.7.4.6)